Pathway figure: Functional implications of Bifidobacterium in probiotic therapy for diarrhea
Paper: Probiotic Bifidobacterium species: potential beneficial effects in diarrheal disorders. Focus on “Probiotic Bifidobacterium species stimulate human SLC26A3 gene function and expression in intestinal epithelial cells”. Debolina Ray, et al. Am J Physiol Cell Physiol. 2014 Dec 15;307(12):C1081-C1083. PMC4269664, F1

Caption: Functional implications of Bifidobacterium in probiotic therapy for diarrhea. A: downregulated in adenoma (DRA), located on the apical membrane of intestinal epithelial cells. Bifidobacterium promotes reabsorption of Cl−. Diarrhea may occur due to malfunction/underexpression/mutation of DRA, leading to water and electrolyte imbalance. IBD, inflammatory bowel disease. B: treatment in vitro with culture supernatant (CS) of Bifidobacterium species or in vivo with live Bifidobacterium species enhances expression of DRA by an ERK-mediated signaling pathway, which may restore ion-water balance in the intestinal lumen. Molecules in CS causing the effect require further study.
